Candidate Homo sapiens genes, from OCR of the figure and alias matching: KLK3, SH2B2, LRP1, PMAIP1, SMOC1

Caption: Sulfur assimilation pathway in plant. Abbreviations are summarized in .
Paper: Metabolism and Regulatory Functions of O-Acetylserine, S-Adenosylmethionine, Homocysteine, and Serine in Plant Development and Environmental Responses. Mutsumi Watanabe, et al. Front Plant Sci. 2021;12:643403. PMC8137854, F2
Pathway figure: Metabolism and Regulatory Functions of O-Acetylserine, S-Adenosylmethionine, Homocysteine, and Serine in Plant Development and Environmental Responses
